Fatty Acid Metabolism in an unnamed organism
Subsystem of Jerby2010_Liver_Metabolism (BioModels MODEL1009150002), a genome-scale metabolic model of an unnamed organism. It holds 12 reactions and 15 genes.

reaction | equation | compartment | EC | gene rule | PMID
CSNATm: carnitine O-aceyltransferase, mitochondrial | O-Acetylcarnitine + CoA <=> Acetyl-CoA + L-Carnitine | mitochondrion | 2.3.1.7 | 1384.1 | -
ACCOACm: Acetyl-Coa carboxylase, beta isoform | Acetyl-CoA + ATP + Bicarbonate => ADP + H+ + Malonyl-CoA + Phosphate | mitochondrion | - | 32.1 | -
MCDm: Malonyl-CoA Decarboxylase, mitochondrial | H+ + Malonyl-CoA => Acetyl-CoA + CO2 | mitochondrion | 4.1.1.9 | 23417.1 | -
LCAT1e: Lecithin-cholesterol acyltransferase | Cholesterol + Phosphatidylcholine (homo sapiens) => lysophosphatidylcholine (homo sapiens) + cholesterol ester (from FULLR2) | extracellular | - | 3931.1 | -
LPS2e: lipase, extracellular | diacylglycerol (homo sapiens) + H2O => R total + H+ + monoacylglycerol 2 (homo sapiens) | extracellular | - | 3990.1 | -
LPS3e: lipase, extracellular | H2O + monoacylglycerol 2 (homo sapiens) => R total 2 position + Glycerol + H+ | extracellular | - | 3990.1 | -
FDH: formate dehydrogenase | Formate + NAD+ => CO2 + NADH | cytoplasm | 1.2.1.2 | 10840.1 | -
CSNATp: carnitine O-acetyltransferase, reverse direction, peroxisomal | Acetyl-CoA + L-Carnitine <=> O-Acetylcarnitine + CoA | peroxisome | 2.3.1.7 | 1384.2 | -
PTE3x: peroxisomal acyl-CoA thioesterase | H2O + pristanoyl coa => CoA + H+ + pristanic acid | peroxisome | - | 10965.1 | -
ACOAO7p: acyl-CoA oxidase (hexadecanoyl-CoA), peroxisomal | O2 + Palmitoyl-CoA (n-C16:0CoA) => Hydrogen peroxide + trans-Hexadec-2-enoyl-CoA | peroxisome | - | (51.1) or (51.2) | -
ACCOAC: acetyl-CoA carboxylase | Acetyl-CoA + ATP + Bicarbonate => ADP + H+ + Malonyl-CoA + Phosphate | cytoplasm | 6.4.1.2 | (31.2 and 32.1) or (31.1) or (32.1 and 31.3) or (32.1 and 31.5) or (31.4) or (31.4 and 32.1) or (31.2) or (31.3) or (31.1 and 32.1) or (31.5) | -
MCD: Malonyl-CoA Decarboxylase cytoplasmic | H+ + Malonyl-CoA => Acetyl-CoA + CO2 | cytoplasm | 4.1.1.9 | 23417.1 | -